A KEGG ortholog group

[Pathways]
  EGFR tyrosine kinase inhibitor resistance (map01521)
  Endocrine resistance (map01522)
  ErbB signaling pathway (map04012)
  HIF-1 signaling pathway (map04066)
  Autophagy - animal (map04140)
  mTOR signaling pathway (map04150)
  PI3K-Akt signaling pathway (map04151)
  AMPK signaling pathway (map04152)
  Longevity regulating pathway (map04211)
  Longevity regulating pathway - worm (map04212)
  Longevity regulating pathway - multiple species (map04213)
  TGF-beta signaling pathway (map04350)
  Axon regeneration (map04361)
  Apelin signaling pathway (map04371)
  Fc gamma R-mediated phagocytosis (map04666)
  Thermogenesis (map04714)
  Insulin signaling pathway (map04910)
  Insulin resistance (map04931)
  Shigellosis (map05131)
  Human cytomegalovirus infection (map05163)
  Human papillomavirus infection (map05165)
  Human immunodeficiency virus 1 infection (map05170)
  Pathways in cancer (map05200)
  Proteoglycans in cancer (map05205)
  Chemical carcinogenesis - receptor activation (map05207)
  Colorectal cancer (map05210)
  Pancreatic cancer (map05212)
  Acute myeloid leukemia (map05221)
  Breast cancer (map05224)
  Hepatocellular carcinoma (map05225)
  Gastric cancer (map05226)
  Choline metabolism in cancer (map05231)
  PD-L1 expression and PD-1 checkpoint pathway in cancer (map05235)

[Functional classification]
  KEGG Orthology (KO) > Brite Hierarchies > Protein families: metabolism > Protein kinases
  Enzymes > 2. Transferases > 2.7  Transferring phosphorus-containing groups > 2.7.11  Protein-serine/threonine kinases > 2.7.11.1  non-specific serine/threonine protein kinase
  Protein kinases > Serine/threonine kinases: AGC group > RSK family [OT]

Name of this ortholog: ribosomal protein S6 kinase beta
KEGG ortholog K04688
Symbol: RPS6KB
EC: 2.7.11.1

[Genes in model organisms]
  Homo sapiens (human): RPS6KB1, RPS6KB2
  Mus musculus (house mouse): Rps6kb2, Rps6kb1
  Drosophila melanogaster (fruit fly): S6k
  Caenorhabditis elegans (nematode): R04A9.7, rsks-1
  Arabidopsis thaliana (thale cress): S6K2, PK1
  Rattus norvegicus (rat): Rps6kb2, Rps6kb1
  Danio rerio (zebrafish): rps6kb1b, rps6kb1a
  Oryza sativa japonica (Japanese rice): 4332748, 4344299

[Cross-references]
  GO: 0004711

[References]
  Grove JR et al. Cloning and expression of two human p70 S6 kinase polypeptides differing only at their amino termini. Mol Cell Biol 11:5541-50 (1991) PMID:1922062
  Wang X et al. Regulation of elongation factor 2 kinase by p90(RSK1) and p70 S6 kinase. EMBO J 20:4370-9 (2001) doi:10.1093/emboj/20.16.4370
